Isocarboxazid
Homo sapiens, Comparative Toxicogenomics Database, MeSH D007520

Interactions in context:
- Isocarboxazid inhibits the reaction [MAOA protein results in increased degradation of Serotonin] (PMID 30036687)
